cilia- and flagella-associated protein 77
KEGG ortholog K28054
Symbol: CFAP77

Genes in model organisms
- Homo sapiens (human): CFAP77
